Organism: Homo sapiens
EC: 3.4.11.2
Location: Cell membrane; Cytoplasm; Single-pass type II membrane protein; cytosol (Potential)
General function: Involved in proteolysis
Specific function: Broad specificity aminopeptidase. Plays a role in the final digestion of peptides generated from hydrolysis of proteins by gastric and pancreatic proteases. May play a critical role in the pathogenesis of cholesterol gallstone disease. May be involved in the metabolism of regulatory peptides of diverse cell types, responsible for the processing of peptide hormones, such as angiotensin III and IV, neuropeptides, and chemokines. Found to cleave antigen peptides bound to major histocompatibility complex class II molecules of presenting cells and to degrade neurotransmitters at synaptic junctions. Is also implicated as a regulator of IL-8 bioavailability in the endometrium, and therefore may contribute to the regulation of angiogenesis. Is used as a marker for acute myeloid leukemia and plays a role in tumor invasion. In case of human coronavirus 229E (HCoV-229E) infection, serves as receptor for HCoV-229E spike glycoprotein. Mediates as well human cytomegalovirus (HCMV) infection.
Domains: Peptidase_M1 (PF01433), DUF3358 (PF11838)

Reactions:
reaction R00899 (experimental data)
R-S-Cysteinylglycine + Water = S-Substituted L-cysteine + Glycine (experimental data; R04951)

Associated metabolites:
L-Cysteine; Glycine; Cysteinylglycine; Oxidized glutathione; Zinc; Manganese; Water; Ezetimibe (PMID 15494415); Icatibant (PMID 17026984); Prolyl

Pathways:
5-oxoprolinase deficiency (SMP00500); 5-Oxoprolinuria (SMP00143); Gamma-glutamyl-transpeptidase deficiency (SMP00501); Gamma-Glutamyltransferase Deficiency (SMP00183); Glutathione metabolism (map00480); Glutathione metabolism (map00480); Glutathione Synthetase Deficiency (SMP00337); Hematopoietic cell lineage (map04640); Renin-angiotensin system (map04614)

Gene Ontology:
Biological process: virus-host interaction; cell differentiation; proteolysis; angiogenesis; cellular aromatic compound metabolic process; negative regulation of renal sodium excretion
Cellular component: cytosol; integral to plasma membrane; external side of plasma membrane; endoplasmic reticulum-Golgi intermediate compartment; vesicle lumen; vesicle membrane
Function: ion binding; cation binding; metal ion binding; binding; catalytic activity; hydrolase activity; transition metal ion binding; zinc ion binding; peptidase activity; peptidase activity, acting on l-amino acid peptides; metallopeptidase activity
Molecular function: metal ion binding; zinc ion binding; receptor activity; metallopeptidase activity; aminopeptidase activity; metalloendopeptidase activity; peptide binding
Process: metabolic process; macromolecule metabolic process; protein metabolic process; proteolysis

References:
PMID 19159218, PMID 15489334, PMID 17924679, PMID 16335952, PMID 16572171, PMID 2901990, PMID 2564851, PMID 1675638, PMID 7576235, PMID 8102610, PMID 6149934, PMID 1705556, PMID 1350662, PMID 7902291, PMID 8105105, PMID 8887485, PMID 9056417, PMID 9367365, PMID 9634079, PMID 10605003, PMID 10676659, PMID 11384645, PMID 11559807, PMID 12473585, PMID 12551991, PMID 15084671, PMID 9452074

Protein: Aminopeptidase N (gene ANPEP, UniProt P15144, HMDBP00448); also called AP-M, AP-N, Alanyl aminopeptidase, Aminopeptidase M, CD13 antigen, Microsomal aminopeptidase, Myeloid plasma membrane glycoprotein CD13, gp150, hAPN